MtmGII, Glycosyltransferase (MITE MITE0000020; uniprot Q194P6, genpept CAK50792.1)

Organism: Streptomyces argillaceus
Cluster: mithramycin (MIBiG BGC0000247)

Reaction 1: glycosylation
  CO[C@@H]1C(O)=C(C(C)=O)C(=O)[C@@]2(OC3CC(OC4CC(OC5CC(C)(O)C(O)C(C)O5)C(O)C(C)O4)C(O)C(C)O3)C(=O)c3c(cc4cc(OC5CC(O)C(O)C(C)O5)c(C)c(O)c4c3O)CC12 => CO[C@@H]1C(O)=C(C(C)=O)C(=O)[C@@]2(OC3CC(OC4CC(OC5CC(C)(O)C(O)C(C)O5)C(O)C(C)O4)C(O)C(C)O3)C(=O)c3c(cc4cc(OC5CC(O)C(OC6CC(O)C(O)C(C)O6)C(C)O5)c(C)c(O)c4c3O)CC12 [intermediate]
  reaction SMARTS: [#6:1]-[#8:2]\[#6@:3]1-[#6:68]2-[#6@@:12](-[#6:42](-[#6:44]3:[#6:65](-[#8:66]):[#6:64]4:[#6:47](:[#6:48]:[#6:49](:[#6:60](:[#6:62]:4-[#8:63])-[#6:61])-[#8:50]-[#6:51]4-[#8:59]-[#6:57](-[#6:58])-[#6:55](-[#8:56])-[#6:53](-[#8:54])-[#6:52]-4):[#6:46]:[#6:45]:3-[#6:67]-2)=[#8:43])(\[#8:13]-[#6:14]2-[#8:41]-[#6:39](-[#6:40])-[#6:37](-[#8:38])-[#6:16](-[#8:17]-[#6:18]3-[#8:36]-[#6:34](-[#6:35])-[#6:32](-[#8:33])-[#6:20](-[#8:21]-[#6:22]4-[#8:31]-[#6:29](-[#6:30])-[#6:27](-[#8:28])-[#6:24](-[#8:26])(-[#6:25])-[#6:23]-4)-[#6:19]-3)-[#6:15]-2)-[#6:10](=[#8:11])-[#6:6](-[#6:7](=[#8:9])-[#6:8])=[#6:4]-1-[#8:5]>>[#6:1]-[#8:2]\[#6@:3]1-[#6:68]2-[#6@@:12](-[#6:42](-[#6:44]3:[#6:65](-[#8:66]):[#6:64]4:[#6:47](:[#6:48]:[#6:49](:[#6:60](:[#6:62]:4-[#8:63])-[#6:61])-[#8:50]-[#6:51]4-[#8:59]-[#6:57](-[#6:58])-[#6:55](-[#8:56]-[#6]5-[#6]-[#6](-[#8])-[#6](-[#8])-[#6](-[#6])-[#8]-5)-[#6:53](-[#8:54])-[#6:52]-4):[#6:46]:[#6:45]:3-[#6:67]-2)=[#8:43])(\[#8:13]-[#6:14]2-[#8:41]-[#6:39](-[#6:40])-[#6:37](-[#8:38])-[#6:16](-[#8:17]-[#6:18]3-[#8:36]-[#6:34](-[#6:35])-[#6:32](-[#8:33])-[#6:20](-[#8:21]-[#6:22]4-[#8:31]-[#6:29](-[#6:30])-[#6:27](-[#8:28])-[#6:24](-[#8:26])(-[#6:25])-[#6:23]-4)-[#6:19]-3)-[#6:15]-2)-[#6:10](=[#8:11])-[#6:6](-[#6:7](=[#8:9])-[#6:8])=[#6:4]-1-[#8:5]
  evidence: Knock-out studies; doi:10.1002/cbic.200400309

References: doi:10.1002/cbic.200400309